C1c-C1y:O1a+*-*+O2x:C1c+C8y-C1y+C8y; O1a-O2x:*-C1y:C1c-C1y
KEGG reaction class RC02087 (atom-type changes at the reaction centre, the different atoms and the matched atoms)

Substrate-product pairs
* cis-Stilbene oxide / (+)-(1R,2R)-1,2-Diphenylethane-1,2-diol

Reactions
* cis-Stilbene oxide + H2O <=> (+)-(1R,2R)-1,2-Diphenylethane-1,2-diol (R07627)
